Integration of the BCAA biosynthetic pathway with cellular metabolism
Branching Out: Alterations in Bacterial Physiology and Virulence Due to Branched-Chain Amino Acid Deprivation. Julienne C. Kaiser, et al. mBio. 2018 Sep-Oct;9(5):e01188-18. PMC6123439, F1

Integration of the BCAA biosynthetic pathway with cellular metabolism. Metabolites highlighted in blue are connected to BCAA biosynthesis.

Text mining of the figure suggests these Homo sapiens genes: ARID4B
